Curated chemical-gene interactions, Comparative Toxicogenomics Database
Organism: Rattus norvegicus

The compound results in increased expression of protein:
- Atf4, Atg3, Atg7, Bax, Becn1, Casp3, Ddit3, Hspa5 (PMID 35398186)
- Got1, Gpt (PMID 34866203)
- Lpin1 (PMID 39551422)

The compound results in decreased expression of protein:
- Bcl2 (PMID 35398186)
- Pemt (PMID 39551422)

The compound affects the expression of protein:
- Cept1 (PMID 39551422)

The compound results in increased phosphorylation of protein:
- Rps6kb1 (PMID 15342961)

Effects on cell and tissue processes:
- the compound results in decreased creatinine metabolic process, in Blood (PMID 35398186)
- [the compound results in decreased creatinine metabolic process] which results in increased abundance of Creatinine, in Blood (PMID 35398186)
- the compound affects glycerophospholipid metabolic process, in Liver (PMID 39551422)
- [the compound affects glycerophospholipid metabolic process] which affects the abundance of Phosphatidylcholines, in Liver (PMID 39551422)
- [the compound affects glycerophospholipid metabolic process] which affects the abundance of phosphatidylethanolamine, in Liver (PMID 39551422)
- [the compound affects glycerophospholipid metabolic process] which results in increased abundance of Diglycerides, in Liver (PMID 39551422)
- [the compound affects glycerophospholipid metabolic process] which results in increased abundance of Phosphatidylglycerols, in Liver (PMID 39551422)
- [the compound affects glycerophospholipid metabolic process] which results in increased abundance of Phosphatidylinositols, in Liver (PMID 39551422)
- the compound affects hepatocyte homeostasis, in Liver (PMID 34866203)
- the compound results in increased positive regulation of apoptotic process, in Kidney (PMID 35398186)
- the compound results in increased positive regulation of autophagy, in Kidney (PMID 35398186)
- the compound results in increased positive regulation of bile acid biosynthetic process, in Liver, Serum (PMID 34866203)
- the compound results in increased protein lipidation involved in autophagosome assembly, in Kidney (PMID 35398186)
- the compound results in decreased urate metabolic process, in Blood (PMID 35398186)
- [the compound results in decreased urate metabolic process] which results in increased abundance of Urea, in Blood (PMID 35398186)

Compound: Cantharidin (MeSH D002193)
